SEED subsystem: Entner-Doudoroff Pathway

The classical Entner-Douderoff (ED) pathway of bacteria (and a limited number of lower eukaryotes) starts with the phosphorylation of either glucose or its oxidized derivative gluconate. The generated 2-keto-3-deoxy-6-phosphogluconate (KDPG) is converted by an aldol cleavage, resulting in the formation of GAP and pyruvate. The triose phosphate is activated by Pi , and is further degraded to pyruvate by enzymes that are identical with those of the Embden-Meyerhof (EM) pathway. The main difference between the ED and EM pathways is that, in the former, both NADPH and NADH are formed (instead of 2 NADH in EM), and that substrate-level phosphorylation only yields a single ATP per glucose molecule (ref. 1,2).

ED-like pathways found in archaea are modified in two ways:
In semi-phosphorylative pathway (Variant code 2) 2-keto-3-deoxygluconate (KDG) is phosphorylated to KDPG by KDG kinase, instead of conversion of glucose to glucose 6-phosphate, common for eubacteria.
In non-phosphorylative pathway, none of hexose intermediates are phosphorylated, instead activation via phosphorylation occurs at the level of 2P-glycerate by D-glycerate 2-kinase (Variant code 3).
In several species both - semi-phosphorylative and non-phosphorylative ED pathways appear to be operational (Variant code 4) like in Sulfolobus and Thermoproteus tenax

While semi-phosphorylative ED pathway (via KDPG) is expected to have a similar net result as the classic eubacterial route, there appears to be no net generation of ATP by the non-phosphorylative ED pathway (via KDG).

Note, that a gene encoding 6-phosphogluconolactonase (EC 3.1.1.31) is has not been experimentaly detected in several taxonomic groups, including Firmicutes. An interesting candidate (BC3368 in B. cereus) has been predicted for the genus Bacillus by Ivanova et al (2003). Its widely spread homologs in other Gram(+)s species have been assigned with this function here as well.

Functional role "6-phosphogluconate dehydrogenase, decarboxylating (PglDH)" has been included in this SS merely as an indicator of the presence of functional Pentose Phosphate pathway in an organism.